Pentaerythritol tetranitrate degradation pathway (EAWAG Biocatalysis/Biodegradation Database)

Pentaerythritol tetranitrate Degradation Pathway Map
Pentaerythritol tetranitrate (PETN), produced for use as an explosive and a vasodilator, is not known to occur naturally, so the production and use of this kind of compound can lead to contamination of the environment. PETN is subject to biodegradation in untreated or unpreserved urine and feces. There also have been some reports of its degradation by bacteria, whose PETN reductase sequentially denitrates PETN into tri- and dinitrates (French et al., 1996). The last compound shown in the pathway, pentaerythritol dinitrate, is degraded further to unknown products.
Organisms known to start this pathway: Enterobacter cloacae.

Reactions in order from the starting compound:
1. Pentaerythritol tetranitrate ([O-][N+](=O)OCC(CO[N+]([O-])=O)(CO[N+]([O-])=O)CO[N+]([O-])=O) + NADPH => Pentaerythritol trinitrate (OCC(CO[N+]([O-])=O)(CO[N+]([O-])=O)CO[N+]([O-])=O) + NADP+ + NO2-; catalysed by xenobiotic reductase (EC 1.6.99.1); rule bt0058: aliphatic Nitroester to Hydroxyaliphatic + Nitrite; reference: French CE, Nicklin S, Bruce NC. J Bacteriol (1996) 178(22): 6623-7.
2. Pentaerythritol trinitrate (OCC(CO[N+]([O-])=O)(CO[N+]([O-])=O)CO[N+]([O-])=O) + NADPH => Pentaerythritol dinitrate (OCC(CO)(CO[N+]([O-])=O)CO[N+]([O-])=O) + NADP+ + NO2-; catalysed by xenobiotic reductase (EC 1.6.99.1); rule bt0058: aliphatic Nitroester to Hydroxyaliphatic + Nitrite; reference: French CE, Nicklin S, Bruce NC. J Bacteriol (1996) 178(22): 6623-7.

Text map:
              Pentaerythritol tetranitrate
                Enterobacter cloacae
                          |
                          |
                          |
                          | xenobiotic reductase
                          |
                          |
                          v
              Pentaerythritol trinitrate
                          |
                          |
                          |
                          | xenobiotic reductase
                          |
                          |
                          v
              Pentaerythritol dinitrate